Curated chemical-gene interactions, Comparative Toxicogenomics Database
Organism: organism not stated

The compound results in decreased activity of protein:
- KCNC1, KCNC2 (PMID 10482766)

Compound: Tetraethylammonium (MeSH D019789)
